Pathway figure: Q-cubed mutant cues clues to CLC antiport mechanism
Paper: Q-cubed mutant cues clues to CLC antiport mechanism. Chris Miller. J Gen Physiol. 2021 Apr 5;153(4):e202112868. PMC7894039, F2

Caption: Nearly magic-free mechanism for CLC Cl−/H+ transport. Cartoon depictions of the ion-binding regions show how the rotary movement of Eex through its four configurations (middle, up, out, and down), coordinated with Cl−/H+ binding/unbinding/translocation, can achieve 2:1 Cl−/H+ antiport. For clarity, one direction of the transport cycle is depicted; however, the mechanism works in both directions. This mechanism avoids previous magic, in that (1) it does not require deprotonated Eex to compete with Cl− for the anion pathway, (2) the opening of the extracellular pathway in the out conformation provides a clear pathway for Cl− ions, and (3) the rotation of Ein away from E113 allows H+ transport along water pathways and is thus consistent with the observation of coupled transport in CLC homologues that lack a titratable residue at the Ein position. The only remaining magical step concerns the inner gate, which is depicted here with dashed lines to indicate the uncertainty as to how and/or when the inner gate opens.
